Organism: Homo sapiens
Source: Almen2009, classes

Members (5):
1. NIPA1, NIPA2, NIPAL1, NIPAL3, NIPAL4

Category: DMT;NIPA;SLC